Stachybotrys chartarum—A Hidden Treasure: Secondary Metabolites, Bioactivities, and Biotechnological Relevance
Stachybotrys chartarum—A Hidden Treasure: Secondary Metabolites, Bioactivities, and Biotechnological Relevance. Sabrin R. M. Ibrahim, et al. J Fungi (Basel). 2022 May;8(5):504. PMC9144806, SF2

Biosynthetic pathway of 14, 16, and 17 [].

Text mining of the figure suggests these Mus musculus genes: Ad, Eno1, oh
